A drug

[Properties]
  Formula: C15H15FIN3O3. HCl
  Exact mass: 466.9909
  Mol weight: 467.66

[Efficacy]
  Antineoplastic, Mitogen-activated extracellular signal-regulated kinase (MEK) inhibitor

[Targets]
  MAP2K (MEK)

[Pathways of the targets]
  MAPK signaling pathway (hsa04010)
  ErbB signaling pathway (hsa04012)
  Ras signaling pathway (hsa04014)
  Pathways in cancer (hsa05200)

[Class]
  Antineoplastic
  DG03137  MEK inhibitor

The drug described above: Pimasertib hydrochloride (USAN)
KEGG drug D10486

[Classification]
  Drug groups > Antineoplastic > DG03137  MEK inhibitor > DG01410  Pimasertib
  Target-based classification of drugs > Protein kinases > Serine/threonine kinases > STE group > MAP2K (MEK)

[Comment]
  Chemical structure group: DG01410

[Cross-references]
  CAS: 1236361-78-6
  PubChem: 172232579
